# Cav1.1 voltage-gated calcium channel complex, CACNA2D4-CACNB1-CACNG1 variant
Organism: Homo sapiens
Complex Portal accession: CPX-8769
Also called: Cav1.1 L‐type channel complex; Skeletal muscle dihydropyridin receptor complex; Skeletal muscle VGCC complex
Assembly: Heteropentamer

Voltage‐gated calcium channel which reacts to membrane depolarization by opening to allow Ca2+ to move down an electrochemical gradient. The L-type, high voltage-activated Cav1.1 channel is responsible for the excitation-contraction coupling that causes contraction of skeletal muscles in response to changes in membrane potential, relaying an excitatory depolarization in the T-tubular membrane to the calcium release channel in the sarcoplasmic membrane. The action potential-induced conformational changes of the complex activates the type 1 ryanodine receptor ( [RyR1: CPX-3135, RyR3: CPX-3162]), which releases Ca2+ from the sarcoplasmic reticulum, triggering muscle contraction.

Properties: The transmembrane regions of the alpha1 subunits all share the canonical voltage-gated ion channel fold, consisting of four homologous repeats, each containing six transmembrane helices (S1-S6), are interwoven in a domain-swapped manner. The four sets of S5 and S6 segments enclose the central pore domain, which is responsible for the selective Ca2+ permeation. The S1-S4 segments in each repeat constitute the voltage sensing domains that undergo conformational shifts in response to membrane potential changes, transmitting the electric signals to pore gating. Beta subunits bind via their guanylate kinase domain to the alpha1 subunit, increasing folding of the channels and protecting the channels from endoplasmic reticulum (ER)‐associated proteasomal degradation. The alpha2delta subunit produces an additional increase in current density

Gene Ontology: L-type voltage-gated calcium channel complex (GO:1990454); positive regulation of muscle contraction (GO:0045933); calcium ion transmembrane transport (GO:0070588); voltage-gated calcium channel activity (GO:0005245); calcium ion binding (GO:0005509); T-tubule (GO:0030315)

Components:
CACNB1 (Voltage-dependent L-type calcium channel subunit beta-1, UniProt Q02641), 1 copy
CACNG1 (Voltage-dependent calcium channel gamma-1 subunit, UniProt Q06432), 1 copy
CACNA1S (Voltage-dependent L-type calcium channel subunit alpha-1S, UniProt Q13698), 1 copy
CACNA2D4 processed chain (Voltage-dependent calcium channel subunit alpha-2/delta-4, UniProt Q7Z3S7-PRO_0000304656), 1 copy
CACNA2D4 processed chain (Voltage-dependent calcium channel subunit alpha-2/delta-4, UniProt Q7Z3S7-PRO_0000304657), 1 copy

Disease: Malignant hyperthermia (MH) is a pharmacogenetic disorder of skeletal muscle that presents as a hypermetabolic response to potent volatile anesthetic gases such as halothane, sevoflurane, desflurane and the depolarizing muscle relaxant succinylcholine, and rarely in humans, to stresses such as vigorous exercise and heat. The classic signs of MH include marked hyperthermia, tachycardia, tachypnea, increased carbon dioxide production, increased oxygen consumption, acidosis, muscle rigidity and rhabdomyolysis, all of which are related to a hypermetabolic response. In humans, the syndrome is inherited in autosomal dominant pattern [Orphanet:423].; Hypokalemic periodic paralysis (hypoPP) is characterised by episodes of muscle paralysis lasting from a few to 24-48 hours and associated with a fall in blood potassium levels. Prevalence is estimated at around 1 in 100,000. The paralysis most often affects the four limbs, thus resulting in tetraplegia. Principle triggering factors include meals rich in carbohydrates and rest after exercise. Around 70% of cases are associated with mutations in the muscle calcium channel gene CACNA1S [MONDO:0008223].
Rhea reactions: RHEA:29671
Evidence: biological system reconstruction evidence based on orthology evidence used in manual assertion (ECO:0005544)
References: PMID 15111104, PMID 16382099, PMID 27273705, PMID 26680202